Pathway: gamma-hexachlorocyclohexane degradation
Organism: Sphingobium indicum (strain DSM 16412 / CCM 7286 / MTCC 6364 / B90A)

Class: Xenobiotic degradation

Member: Haloalkane dehalogenase, gene linB, UniProt A0A1L5BTC1, EC 3.8.1.5
  1-haloalkane + H2O = a halide anion + a primary alcohol + H(+) [RHEA:19081]
  (3R,6R)-1,3,4,6-tetrachlorocyclohexa-1,4-diene + 2 H2O = 2,5-dichlorocyclohexa-2,5-dien-1,4-diol + 2 chloride + 2 H(+) [RHEA:11944]
  Location: Periplasm
  Function: Catalyzes hydrolytic cleavage of carbon-halogen bonds in halogenated aliphatic compounds, leading to the formation of the corresponding primary alcohols, halide ions and protons (By similarity). Is involved in the degradation of the important environmental pollutant gamma-hexachlorocyclohexane (gamma-HCH or lindane) as it also catalyzes conversion of 1,3,4,6-tetrachloro-1,4-cyclohexadiene (1,4-TCDN) to 2,5-dichloro-2,5-cyclohexadiene-1,4-diol (2,5-DDOL) via the intermediate 2,4,5-trichloro-2,5-cyclohexadiene-1-ol (2,4,5-DNOL) (By similarity) (PubMed:12450824).
  Evidence for the pathway: curator inference (PMID:12450824)
Member: 2,5-dichloro-2,5-cyclohexadiene-1,4-diol dehydrogenase, gene linB, UniProt A0A1L5BUG8, EC 1.1.1.-
  2,5-dichlorocyclohexa-2,5-dien-1,4-diol + NAD(+) = 2,5-dichlorohydroquinone + NADH + H(+) [RHEA:15741]
  Evidence for the pathway: curator inference (PMID:12450824)
Member: 2,5-dichlorohydroquinone reductive dechlorinase, gene linD, UniProt A0A1L5BUX8, EC 2.5.1.-
  2,5-dichlorohydroquinone + 2 glutathione = chlorohydroquinone + glutathione disulfide + chloride + H(+) [RHEA:53012]
  chlorohydroquinone + 2 glutathione = hydroquinone + glutathione disulfide + chloride + H(+) [RHEA:53016]
  Evidence for the pathway: curator inference (PMID:12450824)
